Wdr5 (MGI:MGI:2155884)
GO-CAM causal activity model. Organism: Mus musculus.

Annotated activities:
- Wdr5 has histone H3K4 methyltransferase activity; causally upstream of or within peptidyl-lysine methylation [mutant phenotype: PMID 24051374]
- Wdr5 acts causally upstream of or within positive regulation of gluconeogenesis (occurs in liver; input Pck1; input G6pc1) [genetic interaction: PMID 24051374]
- Wdr5 acts causally upstream of or within skeletal system development [direct assay: PMID 11551928]
- Wdr5 has protein binding; input Kat2a [physical interaction: PMID 19103755]
- Wdr5 has protein binding; input Paxbp1 [physical interaction: PMID 22862948]
- Wdr5 has protein binding; input Mbip [physical interaction: PMID 19103755]
- Wdr5 has protein binding; input Pygo2 [physical interaction: PMID 19487454]
- Wdr5 has protein binding; input Dr1 [physical interaction: PMID 19103755]
- Wdr5 has protein binding [physical interaction: PMID 23178126]
- Wdr5 has protein binding; input Kat14 [physical interaction: PMID 19103755]
Other statements:
- Wdr5 (located in intracellular anatomical structure) [direct assay: PMID 11551928]
- Wdr5 (located in nucleus) [direct assay: PMID 19103755]
- Wdr5 (part of ATAC complex) [direct assay: PMID 20508642]
- Wdr5 (part of histone methyltransferase complex) [sequence orthology: PMID 17500065]